Pathway figure: Key pathophysiological mechanisms of PPCs in thoracic surgery
Paper: Risk factors, pathogenesis, and botanical drugs interventions for postoperative pulmonary complications after cardiothoracic surgery: a narrative review. Haoran Wang, et al. J Thorac Dis. 2026 May 27;18(5). PMC13266868, F2

Caption: Key pathophysiological mechanisms of PPCs in thoracic surgery. (A) Inflammation and immunosuppression in PPCs. Surgical trauma disrupts the pulmonary tissue barrier and releases DAMPs, which activate the TLR/NF-κB signaling pathway and trigger a proinflammatory cytokine storm (e.g., IL-6, IL-12, TNF-α). This inflammatory response acts synergistically with tumor-induced immunosuppression, which is more prominent in elderly patients with impaired immune function, increasing capillary permeability and resulting in lung tissue injury and pulmonary edema. (B) Oxidative stress pathways in PPCs. Surgical trauma, IR injury, and high-concentration oxygen inhalation can induce mitochondrial dysfunction, leading to explosive production of ROS such as superoxide anions and hydrogen peroxide. Oxidative stress occurs when ROS production exceeds the scavenging capacity of endogenous antioxidant defense systems, including superoxide dismutase and glutathione. ROS directly disrupts the integrity of pulmonary vascular endothelium, increases capillary permeability, and induces pulmonary edema. Meanwhile, surgical trauma and oxidative stress activate the hypothalamic-pituitary-adrenal axis, promoting cortisol release and hepatic synthesis of CRP, exacerbating systemic inflammation and further aggravating lung injury. (C) Alveolar injury and airway obstruction. Surgical procedures and anesthesia impair the function of type II alveolar epithelial cells, reducing the synthesis and secretion of PS and weakening alveolar structural stability. Concurrently, postoperative mechanical ventilation and inflammatory responses increase airway secretions and mucus viscosity, impairing mucus clearance, causing airway obstruction and alveolar collapse, disrupting ventilation function, and ultimately leading to PPCs. CRP, C-reactive protein; DAMPs, damage-associated molecular patterns; IL-12, interleukin-12; IL-6, interleukin-6; IR, ischemia-reperfusion; NF-κB, nuclear factor-κB; PPCs, postoperative pulmonary complications; PS, pulmonary surfactant; ROS, reactive oxygen species; TLR, Toll-like receptor; TNF-α, tumor necrosis factor-α
